MNXR145397: L amino acid ligase Ala Ser

Reaction: L-alanine + ATP + L-serine = ADP + Ala Ser + phosphate
Not balanced or not checked.
Compounds:
- L-alanine (MNXM1105732; chebi:57972), C3H7NO2, charge 0, SMILES C[C@H]([NH3+])C(=O)[O-]
- ATP (MNXM3; chebi:30616), C10H12N5O13P3, charge -4, SMILES NC1=NC=NC2=C1N=CN2[C@@H]1O[C@H](COP(=O)([O-])OP(=O)([O-])OP(=O)([O-])[O-])[C@@H](O)[C@H]1O
- L-serine (MNXM737787; chebi:33384), C3H7NO3, charge 0, SMILES [NH3+][C@@H](CO)C(=O)[O-]
- ADP (MNXM40333; chebi:456216), C10H12N5O10P2, charge -3, SMILES NC1=NC=NC2=C1N=CN2[C@@H]1O[C@H](COP(=O)([O-])OP(=O)([O-])[O-])[C@@H](O)[C@H]1O
- Ala Ser (MNXM731008; biggM:ala_L_ser__L)
- phosphate (MNXM9; chebi:43474), HO4P, charge -2, SMILES [H]OP(=O)([O-])[O-]

The same reaction in each source database:
- BiGG LAAL7 (L amino acid ligase Ala Ser): ADP C10H12N5O10P2 + H+ + Phosphate + Ala Ser C6H12N2O4 = L-Alanine + ATP C10H12N5O13P3 + L-Serine
